PLCG2 (Homo sapiens): relations recorded in HumanCyc
The pairs below are inferred automatically from reactions and complexes. Any citations are for those, not for the pair itself.

PLCG2 catalyses a step that follows the step catalysed by TPTE2 [PMID 12181444, 12359094].
PLCG2 catalyses a step that precedes the step catalysed by AGK [PMID 12181444, 12359094]; CEPT1 [PMID 1644792, 2167438, 7607669, 7612006, 7633416, 7789993 and 19 more]; DAGLA [PMID 1333955, 1374290, 1376928, 1599430, 1644792, 1705565 and 24 more]; DAGLB [PMID 1333955, 1374290, 1376928, 1599430, 1644792, 1705565 and 24 more]; DGAT1 [PMID 1644792, 2167438, 7607669, 7612006, 7633416, 7789993 and 19 more]; DGAT2 [PMID 1644792, 2167438, 7607669, 7612006, 7633416, 7789993 and 19 more]; DGKA [PMID 1333955, 1374290, 1376928, 1599430, 1644792, 1705565 and 41 more]; DGKB [PMID 1333955, 1374290, 1376928, 1599430, 1644792, 1705565 and 41 more]; DGKD [PMID 1333955, 1374290, 1376928, 1599430, 1644792, 1705565 and 41 more]; DGKE [PMID 1333955, 1374290, 1376928, 1599430, 1644792, 1705565 and 25 more]; DGKG [PMID 1333955, 1374290, 1376928, 1599430, 1644792, 1705565 and 41 more]; DGKH [PMID 1333955, 1374290, 1376928, 1599430, 1644792, 1705565 and 41 more]; DGKI [PMID 1333955, 1374290, 1376928, 1599430, 1644792, 1705565 and 41 more]; DGKK [PMID 1333955, 1374290, 1376928, 1599430, 1644792, 1705565 and 25 more]; DGKQ [PMID 1333955, 1374290, 1376928, 1599430, 1644792, 1705565 and 41 more]; DGKZ [PMID 1333955, 1374290, 1376928, 1599430, 1644792, 1705565 and 41 more]; INPP5F [PMID 12181444, 12359094]; LIPE [PMID 8812477, 12181444, 12359094]; MOGAT1 [PMID 12181444, 12359094]; MOGAT3 [PMID 12181444, 12359094]; SELENOI [PMID 1644792, 2167438, 7607669, 7612006, 7633416, 7789993 and 19 more].